A KEGG ortholog group

[Pathways]
* Cell adhesion molecules (map04514)
* IgSF CAM signaling (map04517)

[Functional classification]
* KEGG Orthology (KO) > Brite Hierarchies > Protein families: signaling and cellular processes > Cell adhesion molecules
* Cell adhesion molecules > Immunoglobulin superfamily > NGL family

Name of this ortholog: netrin-G3 ligand
KEGG ortholog K16360
Symbol: LRRC4B, NGL3

[Genes in model organisms]
* Homo sapiens (human): LRRC4B
* Mus musculus (house mouse): Lrrc4b
* Rattus norvegicus (rat): Lrrc4b
* Danio rerio (zebrafish): lrrc4bb, lrrc4ba

[References]
* Woo J et al. The NGL family of leucine-rich repeat-containing synaptic adhesion molecules. Mol Cell Neurosci 42:1-10 (2009) doi:10.1016/j.mcn.2009.05.008
